Pathway figure: Overview on Chikungunya Virus Infection: From Epidemiology to State-of-the-Art Experimental Models
Paper: Overview on Chikungunya Virus Infection: From Epidemiology to State-of-the-Art Experimental Models. Larissa E. C. Constant, et al. Front Microbiol. 2021;12:744164. PMC8524093, F1
Candidate Homo sapiens genes, from OCR of the figure and alias matching: CD209, BSG, TPI1, ARHGEF5, TIMELESS, HAVCR1, MXRA8, ERF

Caption: Chikungunya virus (CHIKV) cell entry and replication. E2 glycoprotein binds to the membrane receptor Mxra8, inducing the translocation of clathrin molecules to the plasma membrane (1). GAG, DC-SIGN, CD147, and TIM are also described as CHIKV co-receptors, but their role for entry process is not well elucidated. CHIKV entry occurs via clathrin-mediated endocytosis pathway (2) and once the early endosome is formed, clathrin molecules dissociate from the endocytic vesicle (3), and the endosome proceed in the endocytic pathway. The pH acidification of endocytic vesicles triggers the detachment of E1-E2 heterodimers, exposing the fusion loop, which will culminate in the fusion of the endosomal with the viral membranes (4). Then, the nucleocapsid is released in the cytoplasm, genomic RNA is exposed, and translation of the non-structural polyprotein P1234 will take place (5). The P1234 protein is thus cleaved by the viral protease nsP2, releasing the individual non-structural proteins, which will form the viral replicase complex (6). The replicase complex is responsible for the synthesis of the negative-strand RNA (7) that will be the template for new positive-strand RNA (8) as well as for the synthesis of 26S subgenomic RNA (9). The subgenomic RNA, in its turn, is translated into the structural polyprotein C-pE2-6K-E1 in the rough endoplasmic reticulum (RER) (10). The C protein, which contains a protease domain responsible for its self-cleavage, dissociates from the polyprotein just after its translation (10b) and will attach to the positive polarity genomic RNA to form the nucleocapsid in the cytoplasm (11). In this meantime, the pE2-6K-E1 precursor will be addressed to the lumen of the ER (10a), where its maturation process will take place (13). The structural proteins will proceed in the exocytic pathway (14), until the end of E1-E2 heterodimers is mature (15). E1-E2 dimers will be deposited in the cell membrane forming the ‘virus budding microdomain’, a membrane domain where the budding process will occur (16). The recently assembled nucleocapsid migrates to this region, and new virions will be released to the extracellular milieu by budding (17).
